MNXR196127: Phosphoacetylglucosamine mutase

Reaction: N-acetyl-alpha-D-glucosamine 1-phosphate = N-acetyl-beta-D-glucosamine 6-phosphate
Mass and charge balanced.
Compounds:
- N-acetyl-alpha-D-glucosamine 1-phosphate (MNXM1105798; chebi:57776), C8H14NO9P, charge -2, SMILES CC(=O)N[C@H]1[C@@H](OP(=O)([O-])[O-])O[C@H](CO)[C@@H](O)[C@@H]1O
- N-acetyl-beta-D-glucosamine 6-phosphate (MNXM1364174; chebi:58826), C8H14NO9P, charge -2, SMILES CC(=O)N[C@@H]1[C@@H](O)[C@H](O)[C@@H](COP(=O)([O-])[O-])O[C@H]1O
EC numbers: 5.4.2.3 (phosphoacetylglucosamine mutase)

The same reaction in each source database:
- BiGG ACGAMPM (Phosphoacetylglucosamine mutase): N-Acetyl-D-glucosamine 1-phosphate = N-Acetyl-D-glucosamine 6-phosphate
- KEGG R08193 (N-acetyl-D-glucosamine 1-phosphate 1,6-phosphomutase): N-Acetyl-D-glucosamine 6-phosphate <=> N-Acetyl-alpha-D-glucosamine 1-phosphate
- MetaCyc PHOSACETYLGLUCOSAMINEMUT-RXN: N-acetyl-D-glucosamine 6-phosphate <=> N-acetyl-alpha-D-glucosamine 1-phosphate
- Rhea 23804: N-acetyl-alpha-D-glucosamine 1-phosphate = N-acetyl-D-glucosamine 6-phosphate
- ModelSEED rxn33502 (N-Acetyl-D-glucosamine 1-phosphate 1,6-phosphomutase; rxn986_m): N-Acetyl-D-glucosamine 6-phosphate = N-Acetyl-alpha-D-glucosamine 1-phosphate
- VMH ACGAMPM: N-acetyl-D-glucosamine 6-phosphate(2-) => N-Acetyl-D-glucosamine 1-phosphate
